# IclR regulon

Organism: Erwinia carotovora subsp. atroseptica SCRI1043
Source: RegPrecise 3
Regulator type: Transcription factor
Regulation mode: repressor
Size: 3 genes in 1 operons
Method: comparative genomics reconstruction; positions are relative to the first gene's start codon

Regulated operons:
- aceB-aceA-aceK. Site: AAAATGGAAATTGTTTTTGATTTT at -132 (score 8.3). Genes: aceB (ECA3991): malate synthase A; aceA (ECA3990): isocitrate lyase; aceK (ECA3989): bifunctional isocitrate dehydrogenase kinase/phosphatase protein.

Biological process: Glyoxylate bypass
Effector: Pyruvate; Glyoxylate
Regulator family: IclR
Regulator locus tag: ECA3988
Regulog: IclR - Enterobacteriales
